Ptpn9 (MGI:MGI:1928376)
GO-CAM causal activity model. Organism: Mus musculus.

Annotated activities:
- Ptpn9 acts causally upstream of or within positive regulation of protein localization to plasma membrane [sequence orthology: PMID 27655914]
- Ptpn9 acts causally upstream of or within peptidyl-tyrosine dephosphorylation [sequence orthology: PMID 27655914]
- Ptpn9 acts causally upstream of or within negative regulation of neuron projection development [sequence orthology: PMID 27655914]
- Ptpn9 has protein tyrosine phosphatase activity [sequence orthology: PMID 27655914]
Other statements:
- Ptpn9 (located in neuron projection terminus) [sequence orthology: PMID 27655914]